A KEGG ortholog group

## Pathways
Exopolysaccharide biosynthesis (map00543)

Name of this ortholog: rhamnosyltransferase
KEGG ortholog K25891
Symbol: aceR
